H1-10-AS1 (Homo sapiens): relations recorded in Comparative Toxicogenomics Database

H1-10-AS1 is affected by 17beta-estradiol [PMID 31614463]; bisphenol A [PMID 31715268]; butanal [PMID 26079696]; pentanal [PMID 26079696]; rotenone [PMID 29955902]; sodium arsenite [PMID 34032870]; valproic acid [PMID 29154799].